Megf8 mouse PMID:32203821
GO-CAM causal activity model. Organism: Mus musculus.
Gene products: Megf8

Activities:
1. activity of Megf8 [PMID 32203821]
   is causally upstream of or within aorta development [PMID 32203821]

2. activity of Megf8 [PMID 32203821]
   is causally upstream of or within embryonic brain development [PMID 32203821]

3. activity of Megf8 [PMID 32203821]
   is causally upstream of or within embryonic digit morphogenesis [PMID 32203821]

4. activity of Megf8 [PMID 32203821]
   is causally upstream of or within heart development [PMID 32203821]

5. activity of Megf8 [PMID 32203821]
   is causally upstream of or within left/right pattern formation [PMID 32203821]